Other types of O-glycan biosynthesis in an unnamed organism
Subsystem of iRhto1108C (BioModels MODEL2408140001), a genome-scale metabolic model of an unnamed organism. It holds 1 reaction and 3 genes.
The model assigns no subsystems; reactions are grouped by the KEGG pathway of their KEGG reaction, so a group may be only a fragment of its pathway.

1. O-glycan synthesis, step 1 (PMT) (OGLYCANS1_r), EC 2.4.1.109
   dolichyl D-mannosyl phosphate → (Man)1 (Ser/Thr)1 + dolichyl phosphate + H+  (endoplasmic reticulum)
   Genes: (PMT2 [rt5472] and PMT1 [rt0400]) or PMT4 [rt3753]
   KEGG R07620

Genes: PMT2, PMT1, PMT4